Benazepril Action Pathway
Source: PathBank, through Pathway Commons. Organism: Homo sapiens.
Genes (2): ACE, REN
Small molecules (4): Angiotensin I; Ile(5)-angiotensin II; benazepril; benazeprilat
These relations were computed from reaction records, so a cited paper may support only one of the underlying steps.

Network:
REN catalyses a step that precedes the step catalysed by ACE.
Angiotensin I is consumed under control of ACE.
Angiotensin I is used to produce Ile(5)-angiotensin II.
benazepril is used to produce benazeprilat.
ACE controls production of Ile(5)-angiotensin II.
REN controls production of Angiotensin I.